Caption: Biosynthetic capacity of I. hospitalis, according to genome data. Circles, putative genes of enzymes that were detected (E value < e−11); squares, genes of enzymes that were not detected in the I. hospitalis genome. The numbers of the putative genes of the I. hospitalis genome are shown: 1a, citrate synthase; 1b, ATP citrate lyase; 2, aconitase; 3, isocitrate dehydrogenase; 4a, malate dehydrogenase; 4b, malate quinone oxidoreductase; 5, fumarate hydratase; 6a, fumarate reductase; 6b, succinate dehydrogenase; 7, succinate-CoA ligase (ADP forming); 8a, 2-oxoacid-ferredoxin oxidoreductase; 8b, acetyl-CoA carboxylase; 8c, pyruvate dehydrogenase; 9a, pyruvate-water dikinase; 9b, pyruvate-phosphate dikinase; 9c, pyruvate kinase; 10a, PEP carboxylase; 10b, PEP carboxykinase; 10c, PEP carboxytransphosphorylase; 11, pyruvate carboxylase; 12, enolase; 13, phosphoglycerate mutase; 14, phosphoglycerate kinase; 15, glyceraldehyde 3-phosphate dehydrogenase; 16, triosephosphate isomerase; 17, fructose 1,6-bisphosphate aldolase; 18, fructose 1,6-bisphosphate phosphatase; 19, phosphoglucose isomerase (cupin type); 20, 3-hexulose 6-phosphate isomerase; 21, 3-hexulose 6-phosphate synthase.
Paper: Insights into the Autotrophic CO2 Fixation Pathway of the Archaeon Ignicoccus hospitalis: Comprehensive Analysis of the Central Carbon Metabolism . Ulrike Jahn, et al. J Bacteriol. 2007 Jun;189(11):4108-4119. PMC1913412, F1
Pathway figure: Biosynthetic capacity of I
